Organism: Bos taurus
Source: PhosphoSitePlus kinase-substrate dataset
Notation: residue and position, then seven residues on each side, with modifiable residues in lower case

Substrates (4):
- TNNI3 (troponin I3, cardiac type): S24 PPPVRRRssANYRAY in Troponin-I_N (in vitro, human kinase); S79 GEKGRALsTRCQPLE in Troponin (in vitro, human kinase); S44 AKKKSKIsAsRKLQL (in vitro, human kinase); T145 RGKFKRPtLRRVRIS in Troponin (in vitro, human kinase); S46 KKSKIsAsRKLQLKT (in vitro, human kinase); S25 PPVRRRssANYRAYA in Troponin-I_N (in vitro, human kinase)
- RGS9 (regulator of G protein signaling 9): S475 MSKLDRRsQLRKEPP (in vitro, human kinase)
- NOS3 (nitric oxide synthase 3): S1179 TSRIRtQsFsLQERH (in vivo, human kinase)
- TNNT2 (troponin T2, cardiac type): T191 GYIQKAQtERKsGKR in Troponin (in vitro, human kinase); T200 RKsGKRQtEREKKKK in Troponin (in vitro, human kinase); T281 TRGKAKVtGRWK___ (in vitro, human kinase); S195 KAQtERKsGKRQtER in Troponin (in vitro, human kinase)

Kinase: PRKCD (protein kinase C delta)
